# RCA1 regulon

Organism: Candida albicans SC5314
Source: YEASTRACT+
Targets: 1296 genes: 54 with DNA binding evidence, 1258 with expression evidence, 16 with both
Sign: positive means that the factor raises the gene's expression

Chip-on-chip (direct evidence; PMID 22253597). Strain SC5314. Condition: Ambient air. Genes positively regulated (1):
NCE103

ChIP (direct evidence; PMID 22253597). Strain SC5314. Condition: Ambient air. Genes bound (53):
AGE3, C1_00020C_A, C1_02160W_A, C1_06250W_A, C1_06820W_A, C2_02960C_A, C3_00010C_A, C3_01310W_A, C3_01440C_A, PSP2, C3_02360C_A, C4_01950W_A, C4_04040W_A, C5_01200W_A, C5_01420W_A, C5_01490C_A, C5_01880C_A, C5_01890W_A, C5_01930W_A, C5_01980C_A, C5_01990W_A, C5_02010C_A, C5_02200W_A, OPY1, SRG1,
C5_02410C_A, C5_02580W_A, C5_03770C_A, C5_03930C_A, C5_04140W_A, C5_04410C_A, C5_04420W_A, C5_05150C_A, C6_01490C_A, C6_03780C_A, CFL4, CHT2, CR_03460W_A, CR_05160C_A, CR_09050C_A, CTA24, CYC3, HIP1, NMT1, OCH1, PCL1, RPN1, RPS5, SUT1, TFB3,
YVH1, ZCF22, ZCF4

RT-PCR - wt vs TF mutant (indirect evidence; PMID 22253597). Strain SC5314. Condition: Ambient air. Genes negatively regulated (2):
CHT2, OCH1

RT-PCR - wt vs TF mutant (indirect evidence; PMID 22253597). Strain SC5314. Condition: Phagocytosed cells. Genes positively regulated (1):
NCE103

RT-PCR - wt vs TF mutant (indirect evidence; PMID 22253597). Strain SC5314. Condition: Ambient air. Genes positively regulated (1):
NCE103

RNA-seq - wt vs TF mutant (indirect evidence; PMID 22581526). Strain SC5314. Condition: Control. Genes negatively regulated (6):
ALS3, C2_10070W_A, CDC6, HGC1, POP4, TLO10

RT-PCR - wt vs TF mutant (indirect evidence; PMID 28143980). Strain SC5314. Condition: Growth at 37.C in low CO2 conditions. Genes positively regulated (1):
NCE103

RNA-seq analysis - WT vs TF Deletion (indirect evidence; PMID 22581526). Strain PVY127. Condition: Grown in 10 ml of YEPD medium until cultures reached mid-exponential growth phase. Transcription factor gene deletion. Genes positively regulated (761):
AAF1, AAP1, AAT1, ACS1, ADH2, ADH5, ADP1, VIP1, AGT1, AGA1, AGE2, AGP2, AGP3, ALD5, ALD6, ALS7, ALT1, AMO1, AMO2, ANT1, APG7, ARF1, ARG4, ARG8, ARO9,
ATC1, ATG1, ATG15, ATG9, ATM1, ATO10, ATO2, ATO5, ATO9, AUT7, AVT4, BAS1, BBC1, BGL22, BIO32, BLP1, BMT1, BMT3, BMT4, BMT6, BMT9, BPH1, BTA1, BUB3, BUL1,
C1_00030C_A, C1_00090W_A, C1_00190C_A, C1_00420W_A, C1_00580W_A, C1_00630W_A, C1_00880W_A, C1_01220C_A, C1_01290C_A, C1_01840C_A, C1_02040C_A, C1_02220C_A, C1_02270C_A, MNN44, PMP5, C1_03120W_A, C1_03270W_A, C1_03330C_A, C1_03470C_A, C1_04110W_A, C1_04270C_A, C1_04350C_A, C1_04460C_A, C1_04590W_A, C1_04640W_A,
C1_04960C_A, C1_05160C_A, C1_05440C_A, C1_05450W_A, C1_05540C_A, C1_06000W_A, C1_06310W_A, C1_06830W_A, C1_07040C_A, RTT102, C1_07100C_A, C1_07150W_A, C1_07390W_A, C1_07450W_A, C1_07530W_A, C1_07640C_A, C1_07980C_A, C1_08040W_A, C1_08340C_A, C1_08530W_A, C1_08770W_A, C1_08780W_A, C1_09000W_A, C1_09210C_A, C1_09240C_A,
C1_09340C_A, C1_09650W_A, HNV1, C1_10140C_A, C1_10240C_A, C1_10310W_A, C1_10320W_A, C1_10420C_A, C1_10510W_A, C1_10520W_A, C1_10730W_A, C1_10850W_A, C1_11260C_A, C1_11320C_A, C1_11510C_A, CIS312, C1_11850W_A, C1_11890W_A, C1_11930W_A, C1_11950W_A, POM1, C1_12140W_A, C1_12150C_A, C1_12470W_A, C1_12530C_A,
C1_12700W_A, C1_12830C_A, C1_12880C_A, C1_12990W_A, C1_13290W_A, C1_13500C_A, C1_14250C_A, C1_14350W_A, C2_00390C_A, C2_00740C_A, C2_00750W_A, C2_00760C_A, C2_00770W_A, C2_00900W_A, C2_00920W_A, C2_00940W_A, C2_01540W_A, C2_01750C_A, C2_01920C_A, C2_02020W_A, C2_02230C_A, C2_02550C_A, BNA32, C2_02910W_A, C2_02920W_A,
BNA31, C2_03290W_A, C2_03760C_A, C2_03910C_A, C2_04110W_A, RIM111, CIS303, C2_04670W_A, C2_04750W_A, C2_04830W_A, C2_05130W_A, C2_05770W_A, C2_05810W_A, C2_05820W_A, C2_05860C_A, C2_05910W_A, C2_05990C_A, C2_06510W_A, SKY2, C2_06630C_A, C2_06930C_A, C2_06990W_A, C2_07370W_A, C2_07430C_A, C2_07580W_A,
C2_07610C_A, C2_07760W_A, C2_07790C_A, C2_07840W_A, C2_08260W_A, C2_08340C_A, C2_08400C_A, C2_08620W_A, C2_08660C_A, C2_08700C_A, C2_08740W_A, C2_08830W_A, C2_08850C_A, C2_08910C_A, C2_08920W_A, C2_08990C_A, C2_09000C_A, C2_09280C_A, C2_09480W_A, C2_09620W_A, C2_09670C_A, C2_09710C_A, C2_09810C_A, C2_09860C_A, C2_09870W_A,
C2_09960W_A, C2_10000C_A, C2_10300C_A, MIG2, C2_10600W_A, C2_10800W_A, C3_00010C_A, C3_00030C_A, C3_00400C_A, C3_00940W_A, C3_01060W_A, C3_01130C_A, C3_01640C_A, C3_01660W_A, C3_02630C_A, C3_02660W_A, C3_02770C_A, C3_02790W_A, C3_02870C_A, C3_02890C_A, C3_02910W_A, C3_02920W_A, C3_03230C_A, C3_03760W_A, C3_04100W_A,
C3_04330C_A, C3_04650W_A, C3_04720C_A, C3_04730C_A, C3_04800C_A, C3_04840C_A, C3_04920C_A, NUS1, C3_05290C_A, C3_05360C_A, C3_05750C_A, C3_06270C_A, C3_06290W_A, C3_06490W_A, C3_06560W_A, C3_06600C_A, C3_06680C_A, C3_06710W_A, C3_06940W_A, C3_06950W_A, C3_07070C_A, C3_07120W_A, C3_07330W_A, C3_07840C_A, C4_00080C_A,
C4_00290C_A, C4_00590C_A, C4_00680W_A, C4_00750C_A, C4_00840W_A, C4_00860C_A, C4_01290W_A, C4_01300W_A, C4_01560C_A, ATG11, C4_01860C_A, C4_02190C_A, C4_02510W_A, MGM1, C4_03090W_A, DNF3, C4_03160C_A, C4_03230C_A, C4_03300C_A, C4_03600C_A, C4_03700W_A, C4_03710C_A, C4_03760W_A, C4_03810W_A, C4_04020C_A,
C4_04140W_A, C4_04600C_A, C4_04660C_A, C4_04750W_A, C4_04860W_A, C4_05390W_A, C4_05440C_A, C4_05870C_A, C4_06220C_A, C4_06360C_A, C4_06370C_A, C4_06440C_A, C4_06650W_A, C4_06770W_A, C4_07040W_A, C4_07200C_A, C4_07260W_A, C5_00380W_A, C5_00510W_A, C5_00750C_A, C5_01420W_A, C5_01440C_A, C5_01960C_A, C5_01990W_A, C5_02220C_A,
SRG1, C5_02450W_A, C5_02620C_A, C5_02680W_A, C5_02690W_A, RUT1, C5_03260C_A, C5_03300C_A, C5_03450W_A, C5_03650C_A, C5_03870C_A, C5_04050W_A, C5_04140W_A, C5_04260W_A, C5_04480C_A, C5_04870W_A, C5_04940W_A, C5_04960W_A, C5_05210W_A, C5_05360C_A, C5_05510C_A, C6_00700C_A, C6_00890W_A, C6_00980C_A, C6_01480W_A,
C6_01490C_A, C6_01520W_A, C6_01750C_A, C6_01810W_A, C6_02020C_A, SLM2, C6_02420W_A, C6_02450W_A, VPS9, C6_02790C_A, C6_02950C_A, C6_02980C_A, C6_03360C_A, C6_03600C_A, C6_03780C_A, PHO80, C6_04110W_A, C6_04230W_A, C6_04550C_A, C7_00260C_A, C7_00350C_A, C7_00880C_A, C7_01010W_A, C7_01390W_A, C7_01690W_A,
C7_01700W_A, C7_01910C_A, C7_01990C_A, C7_02010C_A, C7_02130W_A, C7_02170C_A, C7_02220C_A, C7_02450W_A, C7_02520W_A, C7_02920W_A, C7_03030W_A, C7_03200C_A, C7_03240W_A, C7_03260C_A, C7_03280C_A, C7_03310W_A, C7_03410C_A, C7_03560W_A, C7_03580C_A, C7_03690W_A, C7_03780C_A, C7_03860W_A, C7_04060W_A, C7_04160W_A, C7_04170W_A,
CAG1, CAN1, CAN2, CAT2, CAT8, CDA2, CDC34, CDR11, CDR4, CDS1, CEK2, CHT2, CHT4, CIP1, CMK1, CRG1, CRZ2, CR_00220W_A, CR_00280C_A, CR_00290W_A, CR_00310C_A, CR_00380W_A, CR_00420W_A, CR_01090W_A, CR_01220W_A,
CR_01320C_A, CR_01340W_A, CR_01630C_A, ACU1, CR_02300C_A, CR_02390W_A, CR_02510W_A, ATG13, CR_03250C_A, CR_03260W_A, CR_03440W_A, CR_03480W_A, CR_03590C_A, CR_03670W_A, CR_03690W_A, CR_03730C_A, CR_04220C_A, CR_04760C_A, CR_04860C_A, CR_04870C_A, CR_05030W_A, CR_05370W_A, CR_05470C_A, CR_05680C_A, CR_05750W_A,
CR_05980W_A, CR_06190C_A, CR_06250W_A, CR_06260W_A, HRD1, CR_06580W_A, ICE2, CR_06790C_A, CR_07110C_A, CR_07140C_A, CR_07160C_A, CR_07170W_A, CR_07190W_A, CR_07250C_A, CR_07480W_A, CR_07700W_A, CR_07920W_A, CR_08300C_A, CR_08650C_A, CR_08830W_A, CR_08920W_A, SLP3, CR_09050C_A, CR_09090C_A, CR_09190C_A,
UBC7, CR_09570W_A, CR_09590W_A, CR_09750C_A, GNP2, CR_10200W_A, CR_10230W_A, CR_10510W_A, VPS3, CSP2, CSR1, CST5, CTA7, CTN1, CTN3, CUE5, CUP9, CYB2, DAL52, DAL7, DAL8, DAL9, DFG5, DIP5, DLD2,
DOA4, DOT5, DPP1, DUR1,2, DUR3, ECI1, ECM21, ECM38, EHD3, ENA2, FAA2, FAA2-1, FAA2-3, FAD1, FBP1, FCY2, FDH1, FET31, FGR13, FGR2, FGR23, FGR46, FIG1, FMO1, FMO2,
FMP27, FMP45, FOX2, FOX3, FRE3, FRP3, FRP5, FRP6, FTH1, FUS1, GAL1, GAL10, GAL102, GAP2, GAP6, GAT1, GCA1, GCA2, GCV1, GCV2, GDH2, GDH3, GEF2, GIT1, GIT3,
GIT4, GLC3, GPT1, GSY1, GYP7, HAL21, HAL22, HBR2, HGT17, HGT19, HGT2, HGT20, HGT3, HGT4, HGT9, HMO1, HMS1, HMX1, HNM1, HNM4, HOS1, HPD1, HRQ2, HSE1, HST6,
HYR1, HYR4, ICL1, IDP2, IFA14, IFE2, IFF11, IFF4, IFF6, IFU5, IME2, INN1, IPK2, ITR1, ITS1, ITS2, JEN2, KIC1, KOG1, KRE62, KSP1, LAP3, LEU1, LEU2, LEU42,
LEU5, LIP2, LIP8, LPI9, LYP1, LYS142, LYS143, MAF1, MAL2, MAL31, MDH1, MDH1-3, MDR1, MEP1, MET6, MHP1, MIT1, MLS1, MODF, MRR2, MRV2, MRV5, MRV8, MYO5, NBP35,
NCE103, NCR1, NGT1, NPR1, NUP, OFR1, OPT1, OPT2, OPT3, OPT8, ORM1, OSM2, OYE22, PAN1, PCK1, PCL5, PCL7, PDC12, PDK2, PEX1, PEX12, PEX17, PEX19, PEX2, PEX4,
PEX5, PEX6, PEX7, PEX8, PGA37, PGA49, PHO112, PHO113, PHO114, PHO81, PHO84, PHO86, PHO87, PHO89, PHO91, PIN4, PKH3, PLB4.5, PLB5, PMC1, POS5, POT1, POT1-2, POX1, POX1-3,
POX18, PPS1, PRB1, PRC2, PRD1, PRM1, PRN1, PRN3, PRR2, PRY1, PSP1, PTC4, PTC6, PTP2, PTR22, PUT4, PXA1, PXA2, PXP2, RBR2, RBT7, RCA1, RDN18, RDN25, RDN58,
REG1, RGD3, RGS2, RGT1, RHD3, RIM11, RIM9, RME1, RNY11, RPR1, RRD1, RTA2, SAP10, SAP8, SAP9, SAP99, SCT2, SCW4, SDS24, SEC9, SEO1, SFC1, SFL1, SFP1, SGA1,
SGE1, SGS1, SHE9, SIP5, SKN2, SMF3, SMP2, SNO1, SPO1, SPO72, SRD1, SSP96, SSU1, SSY1, STB3, STE23, STF2, STP1, STP2, STV1, SUC1, TAR1, TCC1, TCO89, TES15,
THI4, TPO2, TRY4, TRY5, TRY6, TUS1, UBC8, UGA2, UGA33, UME6, VPS2, VPS27, VPS28, VPS36, VPS4, VPS8, VTC3, VTC4, WAL1, WOR4, WSC4, XYL2, YAK1, YTH1, ZCF1,
ZCF13, ZCF15, ZCF16, ZCF21, ZCF22, ZCF23, ZCF26, ZCF32, ZCF5, ZCF9, ZRT101

RNA-seq analysis - WT vs TF Deletion (indirect evidence; PMID 22581526). Strain PVY127. Condition: Grown in 10 ml of YEPD medium until cultures reached mid-exponential growth phase. Transcription factor gene deletion. Genes negatively regulated (456):
AAT22, ACF2, AIP2, ALA1, ANP1, AOX1, APN2, ARG11, ARO10, ARO3, ARO4, ASH2, ATF1, BRF1, BRG1, BRN1, BUB2, BUD21, C1_00540C_A, C1_00980W_A, ORC6, C1_01150C_A, C1_01490W_A, C1_01820C_A, C1_02090C_A,
C1_02290C_A, C1_02450C_A, C1_02500W_A, C1_03040W_A, C1_03180W_A, C1_03240W_A, C1_03280W_A, C1_03410W_A, C1_04370C_A, C1_04600C_A, C1_04820C_A, C1_05210C_A, C1_05270C_A, C1_05320C_A, C1_05360C_A, C1_05390C_A, C1_05720W_A, C1_05740C_A, QCR10, C1_06440C_A, C1_06540C_A, C1_06630W_A, C1_07490C_A, C1_07510W_A, C1_07570C_A,
C1_07690C_A, C1_08110W_A, C1_08520C_A, C1_08900W_A, PPR13, C1_09390W_A, C1_09570W_A, C1_09810W_A, C1_10080W_A, C1_10200C_A, C1_10250C_A, C1_10360C_A, C1_10470W_A, C1_10630C_A, C1_11110C_A, C1_11530C_A, C1_11560C_A, C1_11900C_A, C1_11910W_A, C1_12070C_A, C1_12280C_A, C1_12570C_A, C1_12610W_A, C1_12820C_A, C1_12910W_A,
C1_13030C_A, C1_13720W_A, C1_14090W_A, AEP3, C2_00400C_A, C2_01030W_A, C2_01060C_A, C2_01420C_A, C2_01510C_A, C2_01630W_A, C2_01720C_A, C2_01740C_A, ZRC1, C2_02270C_A, C2_03000C_A, C2_03130W_A, C2_03550C_A, C2_03830W_A, C2_03950W_A, C2_04400W_A, C2_04500W_A, C2_04700C_A, C2_04820W_A, C2_04960C_A, C2_05390C_A,
C2_05570C_A, C2_05670C_A, C2_05710C_A, C2_05830C_A, C2_05850C_A, C2_05960C_A, C2_06200C_A, C2_06480W_A, C2_06650C_A, C2_06750C_A, C2_06950C_A, C2_07040W_A, C2_07440C_A, C2_07680W_A, C2_07690W_A, C2_07800W_A, C2_07860W_A, C2_07870C_A, C2_08100W_A, C2_08200W_A, C2_08320C_A, C2_08530C_A, C2_09310C_A, PPR11, C2_09500W_A,
C2_09510C_A, C3_00300W_A, C3_00340W_A, C3_00360W_A, C3_00620C_A, C3_00840C_A, NDU1, C3_01150C_A, C3_01520C_A, SCM3, C3_01850W_A, C3_02030W_A, PET111, C3_02840W_A, C3_03210W_A, C3_03440C_A, C3_03560W_A, C3_05110W_A, C3_05800W_A, C3_05940C_A, C3_05950W_A, C3_06050C_A, C3_06240C_A, C3_06260C_A, C3_06630W_A,
C3_06740W_A, C3_06800C_A, C3_07140C_A, C3_07370W_A, C3_07390C_A, C3_07650C_A, RAD4, C4_00660W_A, C4_00800W_A, C4_00810C_A, C4_00820W_A, C4_00880W_A, C4_01120C_A, C4_01230C_A, CAC1, C4_03780C_A, C4_04390W_A, SAK1, C4_04500C_A, C4_04820C_A, C4_05250W_A, C4_05310W_A, C4_05360C_A, C4_06170C_A, CCJ1,
RVB1, C4_06840W_A, C4_07150W_A, C5_00130C_A, C5_00160W_A, C5_00620W_A, C5_00820W_A, C5_01050C_A, C5_01530C_A, C5_01730W_A, BUD32, C5_02590C_A, C5_03410C_A, C5_03550W_A, C5_03770C_A, C5_03930C_A, C5_04350C_A, C5_04530W_A, CSU57, C5_04610W_A, C5_04890C_A, C5_04900C_A, C5_05250C_A, C5_05350W_A, RHT1,
SME1, C6_00550W_A, C6_01050W_A, C6_01780C_A, C6_01960W_A, C6_02090C_A, C6_02250W_A, C6_02370C_A, C6_02380W_A, C6_02460C_A, C6_02900C_A, EMF1, C6_03440W_A, C6_04240W_A, C6_04420W_A, C6_04450W_A, C7_00330C_A, C7_01210C_A, C7_01270C_A, QCE1, C7_01430C_A, C7_01490W_A, C7_01600W_A, C7_02340C_A, C7_02930C_A,
C7_03000C_A, C7_03380W_A, C7_03480W_A, SDD3, ENV7, C7_04120W_A, CCP1, CCW14, CDR1, CDR2, CLG1, CNS1, COI1, COX11, NGS1, CR_00430C_A, CR_00490W_A, CR_00570W_A, CR_01070W_A, CR_01420W_A, CR_01550C_A, CR_02770C_A, CR_02890C_A, CR_03350C_A, CR_03400W_A,
CR_03660C_A, CR_03760W_A, CR_04140W_A, CR_04650W_A, CR_04710W_A, CR_05760C_A, CR_06630W_A, SPC97, CR_07020W_A, CR_07320C_A, CR_07670W_A, CR_07760W_A, CR_08280W_A, CR_08420W_A, CR_08480C_A, CR_09510C_A, CR_09530C_A, CR_09620C_A, CR_10140W_A, CR_10170C_A, CR_10180W_A, CR_10260W_A, CR_10290C_A, CR_10390W_A, CR_10400W_A,
CSM1, CSH1, CTA24, CTA26, CTA8, CWH8, CYC1, CYP5, CYT2, CZF1, DBF4, DCK1, DUT1, ECE1, ECM331, EDC3, ELP3, ERG12, ERV1, ESC4, EST1, FDH3, FET34, GAD1, GIR2,
GLY1, GPA2, GPX2, HAT1, HOL2, HOS2, HSP60, HSP70, HWP1, HYS2, IFA21, IHD1, IHD2, IMG2, IMP2, KAR3, KCS1, KTI11, KTI12, LAS1, LEA1, LMO1, LYS21, LYS22, LYS9,
MAM33, MAS2, MCD1, MCU1, MDL2, MED20, MED22, MED9, MEF2, MET16, MNN26, MNR2, MNT2, MRP17, MRP2, MRP20, MRP7, MRPL27, MRPL3, MRPL37, MRPL8, MSW1, MTG1, MTG2, MTR10,
MTR2, NAM7, NAT2, NCS2, NOT3, NTF2, NUP85, OGG1, ORC1, PAM17, PDR17, PEA2, PEL1, PGA13, PGA56, PHR1, POM152, POP3, PPT1, PRI2, PRP42, PRP45, PTP3, RAD18, RBT1,
RBT4, RBT5, RFC3, RCN1, REX3, RFC4, RIM2, RPB11, RPC40, RPL10A, RPL14, RPL15A, RPL18, RPL21A, RPL3, RPL30, RPL35, RPL37B, RPL43A, RPL4B, RPL5, RPL82, RPO41, RPP1A, RPP2B,
RPS1, RPS10, RPS13, RPS21B, RPS3, RPS30, RPS7A, RPS9B, RRN11, RSM22, RTA3, RTG3, RUB1, SAM4, SAM50, SAS2, SEC14, SHA3, SHY1, SLU7, SMM1, SMX4, SNL1, SNP3, SPE2,
SPE3, SSU81, SUV3, TBF1, TEC1, TEM1, TFB3, TIM17, TIM21, TLO1, TLO34, TOM7, TPO4, TRM1, TRP3, TRP4, TRY2, TSA1, UAP1, URA3, URA5, URA7, VAC7, VPS23, WOR3,
XOG1, YBP1, YHM1, YML6, YNK1, ZCF3

RNA-seq - wt vs TF mutant (indirect evidence; PMID 22581526). Strain SC5314. Condition: Control. Genes positively regulated (34):
ADH3, ADH4, AQY1, C1_05480C_A, C1_07160C_A, C2_00510W_A, C2_01140C_A, C2_08390W_A, C3_00190W_A, C3_01540W_A, C3_04870W_A, C4_06660W_A, C5_00390C_A, C7_00770W_A, C7_02430C_A, CRP1, CR_02800C_A, CR_06030C_A, CR_07940W_A, DAK2, DAL5, GLK4, HEM13, HGT12, HGT6,
OPT7, OSM1, PGA58, PHR3, RHR2, SOD6, TNA1, UCF1, YHB1

Systematic name: C1_00080C_A
Product: Rca1p
